6-Hydroxy-3,4-dichlorodibenzofuran
KEGG compound C15240
Also called: 6,7-Dichloro-4-dibenzofuranol

[Properties]
  Formula: C12H6Cl2O2
  Exact mass: 251.9745
  Mol weight: 253.0808

[Cross-references]
  PubChem: 17396237
  ChEBI: 79742
  NIKKAJI: J2.791.374A
